Pathway figure: Tandem Mass Tagging Based Identification of Proteome Signatures for Reductive Stress Cardiomyopathy
Paper: Tandem Mass Tagging Based Identification of Proteome Signatures for Reductive Stress Cardiomyopathy. Sini Sunny, et al. Front Cardiovasc Med. 2022;9:848045. PMC9234166, F1
Automatic matches of the figure's words to Homo sapiens gene names (unchecked): TG, IDH3A, ACAD10, UQCRB, ETFDH, SOD2, FDX1, NDUFB8, SDHA, CBR4, RTN4IP1, PRDX2, COX7A1, PDHA1, NQO1, NDUFS6, COX6C, GPX1, HSDL2, XDH, GPX4, COXFA4, BDH1, ACADS, LDHA, AKR1A1
Automatic matches of the figure's words to Mus musculus gene names (unchecked): Tg, fc, Idh3a, Acad10, Uqcrb, Etfdh, Sod2, Fdx1, Ndufb8, Sdha, Cbr4, Rtn4ip1, Prdx2, Cox7a1, Pdha1, Nqo1, Ndufs6, Cox6c, Gpx1, Hsdl2, Xdh, Gpx4, Coxfa4, Bdh1, Acads, Ldha, Akr1a1

Caption: Effect of chronic reductive stress on myocardial proteome. (A) Overall methodology adopted for Tandem Mass Tagged LC-MS/MS analysis. Heart tissues were harvested from non-transgenic (NTg) and caNrf2-Tg (N = 4 mice/group) and protein concentration was determined in homogenates with BCA kit (Bio-Rad, USA). After trypsin digestion, peptides were reconstituted in 0.5 M TEAB and processed for TMT tagging (Tandem Mass Tag kit, ThermoFisher Scientific). LC-MS/MS analysis was performed on a Q Exactive Plus mass spectrometer (Thermo Fisher Scientific) equipped with an EASY-Spray nanoESI source. MS and MS/MS data were searched against the amino acid sequence of the Uniprot mouse protein database using Thermo Proteome Discoverer v 2.4.0.305 (Thermo Fisher Scientific). The protein and peptide identification results were further analyzed with Scaffold Q + S v 4.11.1 (Proteome Software Inc.). (B) Comprehensive approach used to calculate the “redox score” in TG by comparing to basal redox factors in NTg. Here, we included the levels of small molecular antioxidants (i.e. GSH, Cysteine/Cystine ratio); antioxidant proteins (i.e. GST MU, NQO1, CAT, GPX 1, SOD1, GCLM, GCLC, SOD2); antioxidant enzymatic levels (i.e. TAC); antioxidant gene expression (i.e. GCLM, NQO1, GSR, GST alpha, GCLC, GCLM, GSR, NQO1, GST MU, GPX 1, CAT) as well as the reactive oxygen species levels (i.e. DHE). (C) Quantitative genotyping in caNrf2 mice caNrf2 genotyping primer, endogenous primers for Nrf2, NQO1 and GCLC. (D) Principal Component Analysis (PCA) Plot generated using Total Identified Proteins (TIPs) showed segregation of NTg and CaNrf2 TG as distinct groups. (E) Venn diagram showing the number of Differentially Expressed Proteins (DEPs) based on different fold change (CaNrf2 TG vs. NTg) identified in TMT proteome software. (F) Global heat map generated using R studio for TIPs (1,105) proteins identified in TMT analysis. (G) Gene ontology pathway by PANTHER analysis. Protein Analysis THrough Evolutionary Relationships (PANTHER) analysis (http://pantherdb.org/) for biological function distributed the total identified proteins (TIPs) into different metabolic categories. About 25% of the proteome function grouped under metabolite interconversion category, with oxidoreductase enzyme family as the top upregulated one. The proteins identified under oxidoreductase group are shown in (H).
